NAD+ + D-Sorbitol = NADH + D-Fructose ( Fructose and Mannose metabolism )

Organism: Homo sapiens
Source: INOH (Pathway Commons 12) MI0024739

Steps:

(1) Oxidation/reduction
Inputs: D-Sorbitol + NAD+
Outputs: D-Fructose + NADH
Reversible.
Takes place in: cell
Enzyme or catalyst: SORD
Where:
  D-Sorbitol = D-glucitol
Follows, from another pathway: NADP+ + D-Sorbitol = NADPH + D-Glucose ( Fructose and Mannose metabolism )

Members (1): SORD